Drug metabolism - other enzymes in Streptomyces albus J1074
Subsystem of Salb-GEM, a genome-scale metabolic model of Streptomyces albus J1074. It holds 1 reaction and 1 gene.
The model file names no subsystems; reactions are grouped by the subsystem or pathway that their identifiers have in BiGG, VMH, KEGG or MetaCyc, so a group may be only a fragment of its pathway.

reaction | equation | compartment | EC | gene rule | PMID
6-thioxanthine 5'-monophosphate:L-glutamine amido-ligase (AMP-forming) | ATP + L-Glutamine + H2O + 6-Thioxanthine 5'-monophosphate -> AMP + L-Glutamate + Diphosphate + 6-Thioguanosine monophosphate | cytoplasm | 6.3.5.2 | XNR_2627 | -